# CD276 signalling
Organism: Mus musculus
Source: CellChatDB v2

Ligand -> receptor pairs (+ joins subunits):
Cd276 -> Treml2 (cell-cell contact; PMID 31044564)

Ligand-side genes: Cd276 (CD276 antigen)
Receptor genes: Treml2 (Trem-like transcript 2 protein)